Relations of Homo sapiens TMPRSS6 in Comparative Toxicogenomics Database, through Pathway Commons
This database curates links between chemicals and genes. Its gene-to-gene pairs are inferred by rule, often only because both genes are linked to the same chemical, so the cited papers may not show a direct effect.

TMPRSS6 changes the state of APP [PMID 15993987, 19820698, 19820699]; CASP3 [PMID 19820698, 19820699, 27916511, 31678598]; EGLN1 [PMID 16649251, 19820698, 19820699]; FEN1 [PMID 19820698, 19820699, 20622253]; FTH1 [PMID 17070541, 19820698, 19820699]; FTL [PMID 12644586, 19820698, 19820699]; FTMT [PMID 12644586, 19820698, 19820699]; FXN [PMID 16911956, 19820698, 19820699]; HBA1 [PMID 19820698, 19820699]; HBA2 [PMID 19820698, 19820699]; HDAC8 [PMID 16681389, 19820698, 19820699]; IFNG [PMID 15799959, 19820698, 19820699]; NEIL1 [PMID 19820698, 19820699, 20622253]; NEIL2 [PMID 19820698, 19820699, 20622253]; PARP1 [PMID 19820698, 19820699, 31678598]; POLB [PMID 19820698, 19820699, 20622253]; SLC40A1 [PMID 19820698, 19820699, 20655381]; TF [PMID 2039817, 8782865, 11193083, 15214510, 16564538, 16631400 and 9 more].
TMPRSS6 controls production of FREE Fe [PMID 19820698, 19820699]; Iron [PMID 19820698, 19820699].
TMPRSS6 is affected by 4,4'-sulfonyldiphenol [PMID 31601247]; CGP 52608 [PMID 28238834]; L-ascorbic acid [PMID 17639512]; N-Nitrosopyrrolidine [PMID 32234424]; O-methyleugenol [PMID 32234424]; Rosiglitazone [PMID 25572481]; S-(1,2-dichlorovinyl)-L-cysteine [PMID 35811015]; Selenium [PMID 19244175]; Vitamin E [PMID 19244175]; aflatoxin B1 [PMID 22100608, 23630614, 30157460]; aristolochic acid A [PMID 33212167]; benzo[a]pyrene [PMID 19770486, 21871943, 22300585, 26238291, 27901495, 30157460 and 1 more]; formaldehyde [PMID 18045764]; lipopolysaccharide [PMID 35811015]; methapyrilene [PMID 30157460]; paracetamol [PMID 29067470, 33387578]; phenobarbital [PMID 19159669]; quercetin [PMID 17639512]; sodium arsenite [PMID 29301061]; valproic acid [PMID 29154799].
TMPRSS6 is in a complex with RORA.